mtmr2 (ZFIN:ZDB-GENE-990715-14)
GO-CAM causal activity model. Organism: Danio rerio.

Annotated activities:
- mtmr2 has protein tyrosine phosphatase activity [PMID 9736772]